# hsa-miR-4532

Organism: Homo sapiens
Source: miRTarBase
Content: experimentally tested microRNA to target interactions; genes are those of the organism named

Weak evidence from HITS-CLIP, PMID 19536157 (6):
RGS12 NEUROD2 RAB11B PTK6 ARHGAP40 SEPTIN5

Weak evidence from HITS-CLIP, PMID 21572407 (1):
- RAI1 (retinoic acid induced 1)

Weak evidence from HITS-CLIP, PMID 23313552 (9):
EIF2S3, ORAI2, FANCM, PRPF4, ZNF573, LAX1, LRRC58, ZNF843, PLPP3

Weak evidence from HITS-CLIP, PMID 23824327 (74):
ABHD17B, AKR1D1, AQR, C3, CDC14B, CDNF, CFAP300, CRCP, CYP20A1, DCP1A, DNAAF10, DSG3, DSN1, ERAP2, FFAR2, FKTN, GATC, GK5, GRK3, GXYLT2, HM13, HMGB1, HSPE1-MOB4, IL10RB, INKA2,
INO80, KCNJ6, KIAA1614, LDLR, LRP10, MCM8, MESD, MIGA1, MOB4, MRPL36, NDUFV3, NQO2, NWD1, PDE12, PDE4C, PDLIM5, PHLDA3, PSMB2, RAB3B, RAD51L3-RFFL, RBM43, RFFL, RNF115, RNF157, RNF222,
SELPLG, SEMA3E, SF3B1, SLC30A5, SLC43A2, SLC7A11, SLC7A14, SPIRE2, TAS2R5, TCEANC2, TIMM29, TMEM106B, TPCN2, TRIM72, TXNL1, UGGT1, VSTM4, ZFP30, ZFP82, ZMYM1, ZNF106, ZNF419, ZNF554, ZNF91

Weak evidence from HITS-CLIP, PMID 24906430 (2):
- CRISPLD2 (cysteine rich secretory protein LCCL domain containing 2)
- LIMS1 (LIM zinc finger domain containing 1)

Weak evidence from HITS-CLIP, PMID 27418678 (4):
- GEMIN6 (gem nuclear organelle associated protein 6)
- PRKAR2A (protein kinase cAMP-dependent type II regulatory subunit alpha)
- GJA9 (gap junction protein alpha 9)
- MIEF1 (mitochondrial elongation factor 1)

Weak evidence from PAR-CLIP, PMID 20371350 (1):
TAF8

Weak evidence from PAR-CLIP, PMID 21572407 (1):
- SLC35F5 (solute carrier family 35 member F5)

Weak evidence from PAR-CLIP, PMID 22012620 (1):
SNRPD3

Weak evidence from PAR-CLIP, PMID 22291592 (1):
AHCYL2

Weak evidence from PAR-CLIP, PMID 23446348 (1):
SLC35E1

Weak evidence from PAR-CLIP, PMID 23592263 (21):
CARD10, CPNE5, CYP2B6, ECSIT, FEM1A, GPRIN1, HPCAL1, KCTD20, LRFN1, PHYHIP, POU3F1, PTGES2, PTPRF, RXRA, SERTAD2, SLC26A2, TM4SF5, TXNDC16, UQCR11, YY1, ZNF556

Weak evidence from PAR-CLIP, PMID 24398324 (1):
VAV3

Weak evidence from PAR-CLIP, PMID 26701625 (4):
- BCL2L1 (BCL2 like 1)
- GPAT4 (glycerol-3-phosphate acyltransferase 4)
- NFIC (nuclear factor I C)
- SOCS7 (suppressor of cytokine signaling 7)

Weak evidence from PAR-CLIP, PMID 27292025 (19):
- ABHD12 (abhydrolase domain containing 12, lysophospholipase)
- CENPI (centromere protein I)
- ETFDH (electron transfer flavoprotein dehydrogenase)
- GTPBP10 (GTP binding protein 10)
- ITGA2 (integrin subunit alpha 2)
- KIAA0408 (KIAA0408)
- KNSTRN (kinetochore localized astrin (SPAG5) binding protein)
- NUP42 (nucleoporin 42)
- SDHAF1 (succinate dehydrogenase complex assembly factor 1)
- SGO1 (shugoshin 1)
- SGSM2 (small G protein signaling modulator 2)
- SIGLEC9 (sialic acid binding Ig like lectin 9)
- TARS2 (threonyl-tRNA synthetase 2, mitochondrial)
- THAP6 (THAP domain containing 6)
- TIGAR (TP53 induced glycolysis regulatory phosphatase)
- TOR1AIP1 (torsin 1A interacting protein 1)
- TTC9C (tetratricopeptide repeat domain 9C)
- UGGT2 (UDP-glucose glycoprotein glucosyltransferase 2)
- ZBTB3 (zinc finger and BTB domain containing 3)
